SHS1 (SGD:S000002384)
GO-CAM causal activity model. Organism: Saccharomyces cerevisiae S288C.

Annotated activities:
- SHS1 has GTP binding [direct assay: PMID 14597621]
- SHS1 acts in cellular bud neck septin ring organization [mutant phenotype: PMID 12636916]
- SHS1 acts in protein localization to bud neck (input MYO1) [genetic interaction: PMID 25971666]
- SHS1 acts in exit from mitosis [mutant phenotype: PMID 12699621]
- SHS1 acts in septin ring assembly [genetic interaction: PMID 17603111]
- SHS1 acts in G1/S transition of mitotic cell cycle [genetic interaction: PMID 18431499]
- SHS1 acts in mitotic actomyosin contractile ring assembly [mutant phenotype: PMID 17603111]
- SHS1 acts in division septum assembly [mutant phenotype: PMID 17603111]
- SHS1 acts in cellular bud neck septin ring organization (occurs in cellular bud neck septin collar; occurs in cellular bud neck split septin rings) [mutant phenotype: PMID 28516085]
- SHS1 acts in protein localization to bud neck (input BNI5) [genetic interaction: PMID 25971666]
- SHS1 acts in endoplasmic reticulum polarization [direct assay: PMID 25083872]
- SHS1 has structural constituent of cytoskeleton [direct assay, mutant phenotype: PMID 22144691, PMID 29321251]
Other statements:
- SHS1 (located in cellular bud neck septin ring) [direct assay: PMID 17603111]
- SHS1 (located in cellular bud neck) [high throughput direct assay: PMID 26928762]
- SHS1 (located in cellular bud neck) [physical interaction: PMID 25083872]
- SHS1 (located in mating projection tip) [high throughput direct assay: PMID 19053807]
- SHS1 (located in prospore membrane) [high throughput direct assay: PMID 24390141]